Regulon: GguR regulon
Species: Variovorax paradoxus S110
Database: RegPrecise 3
Biological process: Glucarate utilization; Galactarate utilization; Galacturonate utilization; Glucuronate utilization
Regulator family: GntR/Others
Regulator locus tag: Vapar_1727
Regulog: GguR - Comamonadaceae
Regulator type: Transcription factor
Size: 15 genes in 3 operons
Method: comparative genomics reconstruction; positions are relative to the first gene's start codon

Regulated operons:
- gguR. Site: CTGTTGTCGTACAACTA at -39 (score 5.1). Genes: gguR (Vapar_1727): Predicted D-glucarate or D-galactorate utilization regulator, GntR family.
- udh-uxuL1-uxuP-uxuQ-uxuM-garD-Vapar_1720-Vapar_1719-uxuF-tctC2. Site: TAGTTGTACGACAACAG at -39 (score 5.1). Genes: udh (Vapar_1726): Uronate dehydrogenase (EC 1.1.1.203); uxuL1 (Vapar_1725): Predicted glucuronolactone/galactarolactone lactonase; uxuP (Vapar_1724): Predicted glucuronate /galacturonate TRAP-type transporter, periplasmic component; uxuQ (Vapar_1723): Predicted glucuronate /galacturonate TRAP-type transporter, small permease component; uxuM (Vapar_1722): Predicted glucuronate /galacturonate TRAP-type transporter, large permease component; garD (Vapar_1721): D-galactarate dehydratase (EC 4.2.1.42); Vapar_1720: short-chain dehydrogenase/reductase SDR; Vapar_1719: hypothetical protein; uxuF (Vapar_1718): Predicted uronate lactonase, PF10282 family; tctC2 (Vapar_1717): Tripartite tricarboxylate transporter family receptor, putative transporter for uronates.
- tctC1-kdgD-Vapar_1730-gudD. Sites: TAGTTGTACGATGACTG at -44 (score 4.6); ACGATGACTGACAACAC at -37 (score 4.2). Genes: tctC1 (Vapar_1728): Tripartite tricarboxylate transporter family receptor, putative transporter for uronates; kdgD (Vapar_1729): 5-dehydro-4-deoxyglucarate dehydratase (EC 4.2.1.41); Vapar_1730: hypothetical protein; gudD (Vapar_1731): Glucarate dehydratase (EC 4.2.1.40).
